Organism: Homo sapiens

Regulation collected from pathway and interaction resources:
FOXP3 (Forkhead box protein P3) regulates transcription of [this gene product] [HTRIdb; PMID 20554955]

Intercellular roles and location: intracellular, transmembrane, transmembrane predicted

Target: DNAJC16
Identifier: Q9Y2G8
Protein name: DnaJ homolog subfamily C member 16